7-Hydroxy-2',4',5'-trimethoxyisoflavone (cpd14907) in ModelSEED biochemistry

formula C18H15O6, charge -1, mass 328.0; SMILES COc1cc(OC)c(-c2coc3cc([O-])ccc3c2=O)cc1OC; InChIKey IXZYJZHCXHSCDY-UHFFFAOYSA-M

KEGG C16188; MetaCyc CPD-9532

Formed in:
- 2'-Hydroformononetin => 7-Hydroxy-2',4',5'-trimethoxyisoflavone (rxn07549)
- S-Adenosyl-L-methionine + 2',7-dihydroxy-4',5'-dimethoxyisoflavone <=> S-Adenosyl-homocysteine + H+ + 7-Hydroxy-2',4',5'-trimethoxyisoflavone (rxn25334)
Consumed in:
- H+ + 7-Hydroxy-2',4',5'-trimethoxyisoflavone => 9-Demethylmunduserone (rxn07550)